# Gdf1
Organism: Mus musculus
Protein name: Embryonic growth/differentiation factor 1

Receptors in cell-cell communication lists:
Acvr1b (Activin receptor type-1B): listed by ConnectomeDB2025, NicheNet v1, OmniPath ligrecextra, Yuzwa 2016; predicted; stimulation; PMID 17936261, 32196115
Acvr2a (Activin receptor type-2A): listed by ConnectomeDB2025, NicheNet v1, OmniPath ligrecextra; predicted; stimulation; PMID 17936261, 24798330
Acvr2b (Activin receptor type-2B): listed by ConnectomeDB2025, NicheNet v1, OmniPath ligrecextra; predicted; stimulation; PMID 17936261, 32196115
Acvr1b+Acvr2a+Cfc1: listed by CellChatDB v2, LIANA mouse consensus; NODAL signalling; secreted signaling; KEGG: mmu04350; PMID 17287255
Acvr1b+Acvr2b+Cfc1: listed by CellChatDB v2, LIANA mouse consensus; NODAL signalling; secreted signaling; KEGG: mmu04350; PMID 17287255
Acvr1c (Activin receptor type-1C): listed by NicheNet v1, OmniPath ligrecextra; predicted; stimulation
Acvr1c+Acvr2a+Cfc1: listed by CellChatDB v2, LIANA mouse consensus; NODAL signalling; secreted signaling; KEGG: mmu04350; PMID 17287255
Bmpr1a (Bone morphogenetic protein receptor type-1A): listed by LIANA mouse consensus, OmniPath ligrecextra; stimulation; PMID 28955827
Bmpr2 (Bone morphogenetic protein receptor type-2): listed by LIANA mouse consensus, OmniPath ligrecextra; stimulation; PMID 28955827
Smad3 (SMAD family member 3): listed by LIANA mouse consensus, OmniPath ligrecextra; PMID 32196115
Actr2 (Actin-related protein 2): listed by LIANA mouse consensus
Acvr1 (Activin receptor type-1): listed by LIANA mouse consensus
Acvr1b+Acvr2a: listed by LIANA mouse consensus
Acvr1b+Acvr2b: listed by LIANA mouse consensus
Acvr1c+Acvr2a: listed by LIANA mouse consensus
Acvr1c+Acvr2b: listed by LIANA mouse consensus
Acvr1c+Acvr2b+Cfc1: listed by CellChatDB v2; NODAL signalling; secreted signaling; KEGG: mmu04350; PMID 17287255
Bmpr1b (Bone morphogenetic protein receptor type-1B): listed by OmniPath ligrecextra; stimulation
Htr4 (5-hydroxytryptamine receptor 4): listed by LIANA mouse consensus
Tgfbr1 (TGF-beta receptor type-1): listed by OmniPath ligrecextra; stimulation
Tsku (Tsukushi): listed by NicheNet v1; predicted